Glycolysis in Bacillus cereus (strain AH187)

Class: Carbohydrate degradation

Sub-pathway: D-glyceraldehyde 3-phosphate and glycerone phosphate from D-glucose
Step 2 of 4: Glucose-6-phosphate isomerase, gene pgi (BCAH187_A5042), UniProt B7HTY6, EC 5.3.1.9
  alpha-D-glucose 6-phosphate = beta-D-fructose 6-phosphate [RHEA:11816]
  Location: Cytoplasm
  Evidence for the pathway: by sequence model
Step 3 of 4: ATP-dependent 6-phosphofructokinase, gene pfkA (BCAH187_A4725), UniProt B7HRN9, EC 2.7.1.11
  beta-D-fructose 6-phosphate + ATP = beta-D-fructose 1,6-bisphosphate + ADP + H(+) [RHEA:16109]
  Cofactors: Mg(2+)
  Regulation: Allosterically activated by ADP and other diphosphonucleosides, and allosterically inhibited by phosphoenolpyruvate.
  Location: Cytoplasm
  Function: Catalyzes the phosphorylation of D-fructose 6-phosphate to fructose 1,6-bisphosphate by ATP, the first committing step of glycolysis.
  Evidence for the pathway: by sequence model

Sub-pathway: D-glyceraldehyde 3-phosphate from glycerone phosphate
Step 1 of 1: Triosephosphate isomerase, gene tpiA (BCAH187_A5286), UniProt B7HW54, EC 5.3.1.1
  D-glyceraldehyde 3-phosphate = dihydroxyacetone phosphate [RHEA:18585]
  Location: Cytoplasm
  Evidence for the pathway: by sequence model

Sub-pathway: pyruvate from D-glyceraldehyde 3-phosphate
Step 2 of 5: Phosphoglycerate kinase, gene pgk (BCAH187_A5287), UniProt B7HW55, EC 2.7.2.3
  (2R)-3-phosphoglycerate + ATP = (2R)-3-phospho-glyceroyl phosphate + ADP [RHEA:14801]
  Location: Cytoplasm
  Evidence for the pathway: by sequence model
Step 3 of 5: 2,3-bisphosphoglycerate-dependent phosphoglycerate mutase, gene gpmA (BCAH187_A2583), UniProt B7HS46, EC 5.4.2.11
  (2R)-2-phosphoglycerate = (2R)-3-phosphoglycerate [RHEA:15901]
  Function: Catalyzes the interconversion of 2-phosphoglycerate and 3-phosphoglycerate.
  Evidence for the pathway: by sequence model
Step 4 of 5: Enolase, gene eno (BCAH187_A5284), UniProt B7HW52, EC 4.2.1.11
  (2R)-2-phosphoglycerate = phosphoenolpyruvate + H2O [RHEA:10164]
  Cofactors: Mg(2+)
  Location: Cytoplasm. Secreted. Cell surface
  Evidence for the pathway: by sequence model
